Reaction: alpha-D-glucose + sulfur + (indol-3-yl)acetonitrile + H(+) + sulfate = (Z)-glucobrassicin + H2O
Mass and charge balanced.
Compounds:
- alpha-D-glucose (MNXM1105027; chebi:17925), C6H12O6, charge 0, SMILES OC[C@H]1O[C@H](O)[C@H](O)[C@@H](O)[C@@H]1O
- sulfur (MNXM1107418; chebi:26833), S, charge 0, SMILES S
- (indol-3-yl)acetonitrile (MNXM1746; chebi:17566), C10H8N2, charge 0, SMILES N#CCC1=CNC2=C1C=CC=C2
- H(+) (MNXM1; mnx:PROTON), H, charge 1, SMILES [H+]
- sulfate (MNXM58; chebi:16189), O4S, charge -2, SMILES O=S(=O)([O-])[O-]
- (Z)-glucobrassicin (MNXM1370102; chebi:187898), C16H19N2O9S2, charge -1, SMILES O=S(=O)([O-])O/N=C(/CC1=CNC2=CC=CC=C12)S[C@@H]1O[C@H](CO)[C@@H](O)[C@H](O)[C@H]1O
- H2O (WATER; mnx:WATER), H2O, charge 0, SMILES [H]O[H]

The same reaction in each source database:
- ModelSEED: H2O + Glucobrassicin = Sulfate + H+ + S + 3-Indoleacetonitrile + alpha-D-Glucose

Names: Thioglucoside glucohydrolase; R04094; thioglucosidase
EC numbers: 3.2.1.147 (thioglucosidase)
Source identifiers: ModelSEED rxn15447
MetaNetX MNXR173366
